RNA5SP67 (Homo sapiens): relations recorded in Comparative Toxicogenomics Database

RNA5SP67 is affected by aristolochic acid A [PMID 33212167].